Text mining of the figure suggests these Homo sapiens genes: GRN, HMGB1, AGER, MOK, ACTA1, MTCO2P12

Caption: Schematic diagram illustrated the mechanism that HMGB1 is involved in the inhibition of PGRN on autophagic activity in HDM-induced airway remodeling. HDM exposure triggered the activation of HMGB1 and subsequent RAGE/MAPKs signaling pathway in airway epithelial cells, thus potentiating autophagy process and upregulating the expression of α-SMA and collagen proteins, then the formation of airway remodeling. PGRN could overturn HDM-induced HMGB1 overexpression, and further restrained autophagy and alleviated ECM production. Black lines: facilitation; Red lines: inhibition.
Paper: Progranulin Protects Against Airway Remodeling Through the Modulation of Autophagy via HMGB1 Suppression in House Dust Mite-Induced Chronic Asthma. Meixuan Liu, et al. J Inflamm Res. 2021;14:3891-3904. PMC8367219, F8
Pathway figure: Progranulin Protects Against Airway Remodeling Through the Modulation of Autophagy via HMGB1 Suppression in House Dust Mite-Induced Chronic Asthma
